Organism: Homo sapiens

Regulation collected from pathway and interaction resources:
LDLR (Low-density lipoprotein receptor) acts on [this gene product] [Cellinker; PMID 12871303]
Binding partners, no direction known: GGA1 [DOMINO, HPRD, Lit-BM-17, SPIKE; PMID 11390366]; GGA2 [HPRD, SPIKE; PMID 11390366]

Intercellular roles and location: adhesion, cell adhesion, cell surface, extracellular, plasma membrane, plasma membrane transmembrane, receptor, transmembrane, transmembrane predicted

Target: LRP3
Identifier: O75074
Protein name: Low-density lipoprotein receptor-related protein 3